SynGO synapse annotation of Adgra1
Organism: Mus musculus
Type: Gene Ontology causal activity model
Rationale: This protein shows biochemical enrichment in the PSD fraction of mouse hippocampus, cortex and cerebellum (sTable 1) and co-localizes with HOMER1 in 3D-SIM microscopy of mouse primary hippocampal neurons. Antibodies used: anti-HOMER1 (1 in 1000, cat. no. 160 004, Synaptic systems) anti-ADGRA1 (GPR123) (1 in 250, cat. no. sc-162892, Santa cruz). Experimental description: Materials and Methods, Preparation of cellular sub-fractions: "Subcellular fractions were prepared from 3-month-old C57BL6 mice as described in 41"

Annotated activities:
1. activity of Adgra1 [cell fractionation, cell-based assay, immunodetection assay, mass spectrometry, super-resolution microscopy: PMID 28935861]
   occurs in: postsynaptic density (part of glutamatergic synapse (part of hippocampal formation)) [PMID 28935861]

Gene products: Adgra1